Reaction: 2 PMF (MNXM01) [side 1] + guanidine (MNXM2828) [side 2] = 2 PMF (MNXM01) [side 2] + guanidine (MNXM2828) [side 1]
Mass and charge balanced. Transport between compartments.
Compounds:
- PMF (MNXM01; mnx:PMF), H, charge 1, SMILES [H+]
- guanidine (MNXM2828; chebi:30087), CH6N3, charge 1, SMILES [H]N([H])C(N([H])[H])=[N+]([H])[H]

The same reaction in each source database:
- MetaCyc: guanidinium [inside] + 2 H+ [outside] <=> guanidinium [outside] + 2 H+ [inside]
- ModelSEED: 2 H+ [outside] + Guanidine [inside] = 2 H+ [inside] + Guanidine [outside]

Names: guanidinium:proton antiport

Source identifiers: MetaCyc TRANS-RXN-369, ModelSEED rxn46677
MetaNetX MNXR187009
